Text mining of the figure suggests these Homo sapiens genes: ZFX, GPER1, TGFB1, MAPK13, MAPK12, TGFB2, TGFB3, SMAD4, MAPK10, MAPK1, MAPK14, MAPK3, MAPK9, MAPK8, MAPK11

Caption: Baicalein reduced metastasis of cancer cells by targeting the MAPK pathway, TGF-β/ Smad4 pathway, GPR30 pathway, ezrin, Zinc finger protein X-linked (ZFX) or special adenine-thymine (AT)-rich DNA-binding protein 1 (SATB1).
Paper: Anticancer properties of baicalein: a review. Ying Gao, et al. Med Chem Res. 2016 Aug;25(8):1515-1523. PMC5166718, Fig. 4
Pathway figure: Baicalein reduced metastasis of cancer cells by targeting the MAPK pathway, TGFB/ Smad4 pathway, GPR30 pathway, ezrin, Zinc finger protein X-linked (ZFX) or special adenine-thymine (AT)-rich DNA-binding protein 1 (SATB1)
